L-valine catabolic process (Dmel)
Organism: Drosophila melanogaster
Type: Gene Ontology causal activity model
Gene products: Bcat, Bckdha, Bckdhb, CG17896, Dbct, Dld, Echs1, Hibadh, Hibch

Steps, upstream to downstream:
1. L-valine:2-oxoglutarate transaminase activity, enabled by Bcat [PMID 33889813]
   L-valine zwitterion => 3-methyl-2-oxobutanoate [PMID 33889813]
   occurs in: mitochondrial matrix [GO_REF:0000024]
   part of: L-valine catabolic process [PMID 39838082]

2. branched-chain 2-oxo acid dehydrogenase activity, enabled by Bckdhb [GO_REF:0000024]
   input: 3-methyl-2-oxobutanoate
   occurs in: mitochondrion [GO_REF:0000024]
   part of: L-valine catabolic process [PMID 39838082]
   provides input for step 4 (Dbct dihydrolipoamide branched chain acyltransferase activity) [GO_REF:0000024]

3. branched-chain 2-oxo acid dehydrogenase activity, enabled by Bckdha [GO_REF:0000024]
   input: 3-methyl-2-oxobutanoate
   occurs in: mitochondrion [GO_REF:0000024]
   part of: L-valine catabolic process [PMID 39838082]
   provides input for step 4 (Dbct dihydrolipoamide branched chain acyltransferase activity) [GO_REF:0000024]

4. dihydrolipoamide branched chain acyltransferase activity, enabled by Dbct [PMID 32680850]
   occurs in: mitochondrion [GO_REF:0000024]
   output: isobutyryl-CoA(4-) [PMID 32680850]
   part of: L-valine catabolic process [PMID 39838082]
   provides input for step 10 (Dld dihydrolipoyl dehydrogenase (NADH) activity) [PMID 32680850]

5. short-chain 2-methyl fatty acyl-CoA dehydrogenase activity, enabled by protein [GO_REF:0000111]
   isobutyryl-CoA(4-) => methacrylyl-CoA(4-) [GO_REF:0000111]
   occurs in: mitochondrion [GO_REF:0000111]
   part of: L-valine catabolic process [GO_REF:0000111]

6. enoyl-CoA hydratase activity, enabled by Echs1 [GO_REF:0000024]
   methacrylyl-CoA(4-) => 3-hydroxy-2-methylpropanoyl-CoA(4-) [GO_REF:0000024]
   occurs in: mitochondrion [PMID 40056416]
   part of: L-valine catabolic process [PMID 40056416]

7. 3-hydroxyisobutyryl-CoA hydrolase activity, enabled by Hibch [GO_REF:0000024]
   3-hydroxy-2-methylpropanoyl-CoA(4-) => 3-hydroxyisobutyrate [GO_REF:0000024]
   occurs in: mitochondrion [PMID 40056416]
   part of: L-valine catabolic process [PMID 40056416]

8. 3-hydroxyisobutyrate dehydrogenase activity, enabled by Hibadh [GO_REF:0000024]
   3-hydroxyisobutyrate => 2-methyl-3-oxopropanoate [GO_REF:0000024]
   occurs in: mitochondrion [PMID 16212416]
   part of: L-valine catabolic process [GO_REF:0000024]

9. methylmalonate-semialdehyde dehydrogenase (acylating, NAD+) activity, enabled by CG17896 [GO_REF:0000024]
   2-methyl-3-oxopropanoate => propionyl-CoA(4-) [GO_REF:0000024]
   occurs in: mitochondrion [GO_REF:0000024]
   part of: L-valine catabolic process [GO_REF:0000024]

10. dihydrolipoyl dehydrogenase (NADH) activity, enabled by Dld [GO_REF:0000024]
   occurs in: mitochondrial matrix [GO_REF:0000024]
   part of: L-valine catabolic process [PMID 39838082]